Dnajb6: innate immunity interactions
Curated in InnateDB. Organism: Mus musculus.

- Dnajb6 directly interacts with HDAC4 (direct interaction). pull down, PMID 16260608
- Dnajb6 physically associates with HDAC4 (physical association). anti tag coimmunoprecipitation, heart, PMID 16260608
- Dnajb6 physically associates with HDAC5 (physical association). anti tag coimmunoprecipitation, fibroblast, kidney, PMID 16260608
- Dnajb6 physically associates with HDAC7 (physical association). anti tag coimmunoprecipitation, fibroblast, kidney, PMID 16260608
- NFATC3 directly interacts with Dnajb6 (direct interaction). pull down, PMID 16260608
- NFATC3 physically associates with Dnajb6 (physical association). anti bait coimmunoprecipitation, fibroblast, embryonic fibroblast cell line, PMID 16260608
- NFATC3 physically associates with Dnajb6 (physical association). two hybrid, PMID 16260608
- Nfatc3 physically associates with Dnajb6 (physical association). anti bait coimmunoprecipitation, skeletal muscle myoblast, myoblast cell line, PMID 16260608